Caption: PI3K/Akt signaling pathway. The PI3K/Akt signaling pathway was the most significantly enriched biological function within the ceRNA-regulated target genes. Red nodes represent genes within the ceRNA network
Paper: A computationally constructed ceRNA interaction network based on a comparison of the SHEE and SHEEC cell lines. Jiachun Sun, et al. Cell Mol Biol Lett. 2016;21:21. PMC5415789, Fig. 5
Pathway figure: PI3K/Akt signaling pathway
